MNXR111588: 2',3,4,4',6'-pentahydroxychalcone:oxygen oxidoreductase

Reaction: trans-2',3,4,4',6'-pentahydroxychalcone + O2 = Bracteatin + H2O
Mass and charge balanced.
EC numbers: 1.21.3.6 (aureusidin synthase)

The same reaction in each source database:
- KEGG R08005 (2',3,4,4',6'-pentahydroxychalcone:oxygen oxidoreductase): Eriodictyol chalcone + Oxygen <=> Bracteatin + H2O
- ModelSEED rxn07795 (2',3,4,4',6'-pentahydroxychalcone:oxygen oxidoreductase; R08005): O2 + H+ + Eriodictyol chalcone = H2O + Bracteatin
- ModelSEED rxn23832 (RXN-3103.v; 2',3,4,4',6'-pentahydroxychalcone:oxygen oxidoreductase): O2 + H+ + Eriodictyol chalcone = H2O + Bracteatin
